Reaction: protein with two disulfide bridges (configuration A) (CHEBI:137058) => protein with two disulfide bridges (Configuration B) (CHEBI:137060)

Catalytic residues:
- Gly54 (Gly37 in PDB 1mek chain A, CATH 3.40.30.10): activator, modifies pKa
- Cys53 (Cys36 in PDB 1mek chain A, CATH 3.40.30.10): nucleofuge, nucleophile, proton acceptor, proton donor
- His55 (His38 in PDB 1mek chain A, CATH 3.40.30.10): modifies pKa, proton acceptor, proton donor
- Cys56 (Cys39 in PDB 1mek chain A, CATH 3.40.30.10): 

Mechanism proposal 1 (rating 3 of 3): Cys36 is activated by His38 and Gly37 and then attacks the first of the disulfide bonds in a nucleophilic substitution reaction that results in an enzyme bound intermediate with a new thiolate. The newly formed thiolate attacks the second of the disulfide bonds in a nucleophilic substitution reaction that results in a new disulfide bond and second thiolate. The second newly formed thiolate attacks the disulfide bond between the intermediate and the Cys36 in a nucleophilic substitution reaction that results in the final new disulfide bond and free Cys36, with enzyme restored to its native state. With complex substrates (i.e. those with more than 2 disulfide bonds) this enzyme uses both catalytic cysteines (Cys36 and Cys39). With simple substrates (i.e. those with only 2 disulfide bonds) this enzyme uses only Cys36. The reaction is shown only for the simple case.
Step 1. The thiol of Cys36 attacks the first of the disulfide bonds in a nucleophilic substitution reaction that results in an enzyme bound intermediate with a new thiolate. Cys36 is activated by deprotonation from His38. If a second set of S-S bonds are present, Cys39 also acts as a catalytic nuclephile (not shown for simplicity).
Step 2. The newly formed thiolate attacks attacks the adjacent disulphide bond in a second nucleophilic substitution reaction, leading to a new disulphide bond and thiolate being formed.
Step 3. The second newly formed thiolate attacks the disulfide bond between the intermediate and the Cys36 in a nucleophilic substitution reaction that results in the final new disulfide bond and free Cys36 and deprotonated His 38.
Chemical components: cyclisation, enzyme-substrate complex formation, intermediate terminated, overall product formed, bimolecular nucleophilic substitution, native state of enzyme regenerated, enzyme-substrate complex cleavage, decyclisation, overall reactant used, intermediate formation, proton transfer, intramolecular nucleophilic substitution
References: (PMID:16142915); (PMID:8527452); (PMID:8672469); (PMID:28559343)

The enzyme is protein disulfide-isomerase (eukaryotic) (EC 5.3.4.1), M-CSA entry 191. Reference protein: P4HB (P07237) of Homo sapiens (Human).
Protein disulfide isomerase (PDI) from humans is a 57 kDa protein present in the endoplasmic reticulum of eukaryotes. It is involved in disulfide bond formation, breakage, and rearrangement during the folding of proteins translocated into the endoplasmic reticulum. PDI contains two active sites with the amino acid sequence -Cys-Gly-His-Cys-, each of which is cycled between the dithiol and the disulfide forms as in the related redox protein thioredoxin. In addition, PDI is the beta subunit of prolyl-4-hydroxylase, which has an alpha2beta2 quaternary structure, and it is one subunit of the heterodimeric triglyceride transfer protein complex.
